Reaction: H+ + 5-Chloro-2-hydroxymuconic semialdehyde <-> Cl- + 2-Hydroxymuconate semialdehyde (SABIO-RK)